MNXR193161: protoporphyrinogen IX dehydrogenase (quinone)

Reaction: protoporphyrin IX (MNXM1364476) + 3 an electron-transfer quinol (MNXM162252) = 3 an electron-transfer quinone (MNXM2824) + protoporphyrinogen IX (MNXM351)
Mass and charge balanced.
EC numbers: 1.3.5.3 (protoporphyrinogen IX dehydrogenase (quinone))

The same reaction in each source database:
- MetaCyc RXN-21482: 3 an electron-transfer quinone + protoporphyrinogen IX => 3 an electron-transfer quinol + protoporphyrin IX
